EC 2.4.2.61: alpha-dystroglycan beta1,4-xylosyltransferase

Reaction catalysed:
- 3-O-[Rib-ol-P-Rib-ol-P-3-beta-D-GalNAc-(1->3)-beta-D-GlcNAc-(1->4)-(O-6-P-alpha-D-Man)]-Thr-[protein] + UDP-alpha-D-xylose = 3-O-[beta-D-Xyl-(1->4)-Rib-ol-P-Rib-ol-P-3-beta-D-GalNAc-(1->3)-beta-D-GlcNAc-(1->4)-(O-6-P-alpha-D-Man)]-Thr-[protein] + UDP + H(+)
Comments:
- This eukaryotic enzyme catalyzes a step in the biosynthesis of the glycan moiety of the membrane protein alpha-dystroglycan.
- It is specific for the second ribitol 5-phosphate in the nascent glycan chain as acceptor.
Class: Transferases (EC 2.-.-.-) > Glycosyltransferases (EC 2.4.-.-) > Pentosyltransferases (EC 2.4.2.-)
Rhea reactions: 3-O-[(D-ribitylphospho)2-3-N-acetyl-beta-D-galactosaminyl-(1->3)-N-acetyl-beta-D-glucosaminyl-(1->4)-O-6-phospho-alpha-D-mannosyl]-L-seryl-[protein] + UDP-alpha-D-xylose = 3-O-[beta-D-xylosyl-(1->4)-(D-ribitylphospho)2-3-N-acetyl-beta-D-galactosaminyl-(1->3)-N-acetyl-beta-D-glucosaminyl-(1->4)-O-6-phospho-alpha-D-mannosyl]-L-seryl-[protein] + UDP + H(+) (RHEA:15365); 3-O-[Rib-ol-P-Rib-ol-P-3-beta-D-GalNAc-(1->3)-beta-D-GlcNAc-(1->4)-(O-6-P-alpha-D-Man)]-Thr-[protein] + UDP-alpha-D-xylose = 3-O-[beta-D-Xyl-(1->4)-Rib-ol-P-Rib-ol-P-3-beta-D-GalNAc-(1->3)-beta-D-GlcNAc-(1->4)-(O-6-P-alpha-D-Man)]-Thr-[protein] + UDP + H(+) (RHEA:57880)
Pathways recorded on its proteins:
- Protein modification; protein glycosylation (3)

Swiss-Prot proteins (3 in 3 organisms):
- Danio rerio (Zebrafish) (Brachydanio rerio): rxylt1 (Q08CD5)
- Homo sapiens (Human): RXYLT1 (Q9Y2B1)
- Mus musculus (Mouse): Rxylt1 (Q8VDX6)
